Signalling family: Signaling by Cholesterol
Organism: Homo sapiens
Source: CellPhoneDB v5

Ligand -> receptor pairs (+ joins subunits):
Cholesterol (made or released through CEL) -> RORA (ligand-receptor; PMID 12467577)
Cholesterol (made or released through CEL) -> RORC (ligand-receptor)
Cholesterol (made or released through LIPA) -> RORA (ligand-receptor; PMID 12467577)
Cholesterol (made or released through LIPA) -> RORC (ligand-receptor)

Ligand-side genes: CEL (Bile salt-activated lipase); LIPA (Lysosomal acid lipase/cholesteryl ester hydrolase)
Receptor genes: RORA (Nuclear receptor ROR-alpha); RORC (Nuclear receptor ROR-gamma)